MNXR194232: reaction in the MetaNetX namespace

Reaction: holo-[ACP] + atrochrysone carboxylate = atrochrysone carboxyl-[ACP] + H2O
Not balanced or not checked.
Compounds:
- holo-[ACP] (MNXM1091285; rheaG:9685)
- atrochrysone carboxylate (MNXM1114843; chebi:149713), C16H13O7, charge -1, SMILES CC1(O)CC2=C(C(=O)C1C(=O)[O-])C(O)=C1C(O)=CC(O)=CC1=C2
- atrochrysone carboxyl-[ACP] (MNXM1135002; rheaG:16552)
- H2O (WATER; mnx:WATER), H2O, charge 0, SMILES [H]O[H]

The same reaction in each source database:
- Rhea 64236: (3R)-atrochrysone 2-carbonyl-[ACP] + H2O = (3R)-atrochrysone 2-carboxylate + holo-[ACP] + H(+)
